Organism: Saccharomyces cerevisiae S288C
EC: 1.1.1.1
Location: Mitochondrion matrix
General function: Involved in zinc ion binding
Specific function: An alcohol + NAD(+) = an aldehyde or ketone + NADH

Reactions
NADH + Acetaldehyde + hydron => Ethanol + NAD
2-Methylbutanal + NADH + hydron => NAD + 2-methylbutan-1-ol
NADH + Phenylacetaldehyde + hydron => NAD + 2-phenylethanol
NADH + 3-methylbutanal + hydron => NAD + isoamylol
NADH + isobutyraldehyde + hydron => NAD + isobutanol

Pathways
Fatty acid metabolism (PW002460); Tyrosine metabolism (PW002441); Fatty acid metabolism (ec00071); Glycine, serine and threonine metabolism (ec00260); Glycolysis / Gluconeogenesis (ec00010); Tyrosine metabolism (ec00350)

Metabolites
Acetaldehyde; NAD; Phenylacetaldehyde; NADH; Indoleacetaldehyde; NAD(+); isobutyraldehyde; 2-Methylbutanal; 3-methylbutanal; 2-methylbutan-1-ol; isoamylol; isobutanol; tryptophol; hydron; Ethanol

Gene Ontology
Function: metal ion binding; transition metal ion binding; oxidoreductase activity; zinc ion binding; catalytic activity; binding; ion binding; cation binding
Process: oxidation reduction; metabolic process

References
PMID 2943982, PMID 9169872, PMID 17322287, PMID 12702265, PMID 14562106, PMID 18407956

Protein: Alcohol dehydrogenase 3, mitochondrial (ADH3, YMR083W, UniProt P07246); also called Alcohol dehydrogenase III, YADH-3